Text mining of the figure suggests these Homo sapiens genes: LPA

Caption: Metabolic reprogramming of neoplastic cells and crosstalk with the tumour microenvironment. Glucose uptake and glycolysis are activated in PDAC cells, which promotes the flux of glycolysis intermediates into biosynthetic pathways, including pentose phosphate pathway and hexose biosynthesis pathway, for the production of nucleic acid and glycan structures, amongst others. Tumour cells also uptake circulating lactate, which is further fed into TCA cycle through yet unknown mechanisms. Glutamine metabolism in PDAC cells is rewired to support the production of NADPH in the cytosol to maintain redox balance. PDAC cells are characterized by enhanced nutrient salvage, including the induction of macropinocytosis and autophagy, which provide substrate for energy production and anabolism in mitochondria. Autophagy in stromal fibroblasts provides alanine, which feeds into mitochondrial TCA cycle in tumour cells. Amino acids are also transferred from fibroblasts to tumour cells through exosomes. In addition, stromal fibroblasts provide phospholipids to support the proliferation of tumour cells. Tumour-associated macrophages excrete pyrimidines, in particular deoxycytidine, which competitively inhibit DCK in tumour cells to prevent gemcitabine activation and thus leading to chemoresistance. CAFs: cancer-associated fibroblasts; LPC: lysophosphatidylcholine; LPA: lysophosphatidic acid; TAMs: tumour-associated macrophages; DCK: deoxycytidine kinase; PPP: pentose phosphate pathway; HBP: hexose biosynthesis pathway; ROS: reactive oxygen species.
Paper: Recent insights into the biology of pancreatic cancer. Wantong Yao, et al. EBioMedicine. 2020 Mar;53:102655. PMC7118569, F1
Pathway figure: Metabolic reprogramming of neoplastic cells and crosstalk with the tumour microenvironment
